CATSPERD (Homo sapiens): relations recorded in Comparative Toxicogenomics Database

CATSPERD is affected by aflatoxin B1 [PMID 30157460]; bis(2-ethylhexyl) phthalate [PMID 31163220]; ethyl methanesulfonate [PMID 23649840]; formaldehyde [PMID 23649840]; methyl methanesulfonate [PMID 23649840].